Pathway figure: Nontypeable Haemophilus influenzae-Induced MyD88 Short Expression Is Regulated by Positive IKKB and CREB Pathways and Negative ERK1/2 Pathway
Paper: Nontypeable Haemophilus influenzae-Induced MyD88 Short Expression Is Regulated by Positive IKKβ and CREB Pathways and Negative ERK1/2 Pathway. Carla S. Andrews, et al. PLoS One. 2015;10(12):e0144840. PMC4684398, F6
Text mining of the figure suggests these Homo sapiens genes: IRAK1, IRAK4, MYD88

Caption: As indicated NTHi-induced MyD88s expression is positively regulated via IKKβ and CREB and negatively regulated via ERK1/2 creating a negative feedback loop to maintain immune homeostasis.
